Organism: Burkholderia pseudomallei (strain 668)

Sub-pathway: 5-aminolevulinate from L-glutamyl-tRNA(Glu)
Step 1 of 2: Glutamyl-tRNA reductase, gene hemA (BURPS668_3589), UniProt A3NE23, EC 1.2.1.70
  (S)-4-amino-5-oxopentanoate + tRNA(Glu) + NADP(+) = L-glutamyl-tRNA(Glu) + NADPH + H(+) [RHEA:12344]
  Evidence for the pathway: by sequence model
Step 2 of 2: Glutamate-1-semialdehyde 2,1-aminomutase, gene hemL (BURPS668_3011), UniProt A3NCF3, EC 5.4.3.8
  (S)-4-amino-5-oxopentanoate = 5-aminolevulinate [RHEA:14265]
  Cofactors: pyridoxal 5'-phosphate
  Location: Cytoplasm
  Evidence for the pathway: by sequence model

Sub-pathway: coproporphyrinogen-III from 5-aminolevulinate
Step 2 of 4: Porphobilinogen deaminase, gene hemC (BURPS668_1071), UniProt A3N700, EC 2.5.1.61
  4 porphobilinogen + H2O = hydroxymethylbilane + 4 NH4(+) [RHEA:13185]
  Cofactors: dipyrromethane
  Evidence for the pathway: by sequence model
Step 4 of 4: Uroporphyrinogen decarboxylase, gene hemE (BURPS668_3963), UniProt A3NF35, EC 4.1.1.37
  uroporphyrinogen III + 4 H(+) = coproporphyrinogen III + 4 CO2 [RHEA:19865]
  Location: Cytoplasm
  Evidence for the pathway: by sequence model

Sub-pathway: protoporphyrinogen-IX from coproporphyrinogen-III (O2 route)
Step 1 of 1: Oxygen-dependent coproporphyrinogen-III oxidase, gene hemF (BURPS668_1229), UniProt A3N7F7, EC 1.3.3.3
  coproporphyrinogen III + O2 + 2 H(+) = protoporphyrinogen IX + 2 CO2 + 2 H2O [RHEA:18257]
  Cofactors: a divalent metal cation
  Location: Cytoplasm
  Function: Involved in the heme biosynthesis. Catalyzes the aerobic oxidative decarboxylation of propionate groups of rings A and B of coproporphyrinogen-III to yield the vinyl groups in protoporphyrinogen-IX.
  Evidence for the pathway: by sequence model

Pathway: protoporphyrin-IX biosynthesis (porphyrin-containing compound metabolism) in Burkholderia pseudomallei (strain 668).
